EC 3.1.3.62: multiple inositol-polyphosphate phosphatase (BRENDA)
KEGG pathways: Inositol phosphate metabolism
MetaCyc pathways: D-myo-inositol (1,3,4)-trisphosphate biosynthesis; D-myo-inositol (1,4,5,6)-tetrakisphosphate biosynthesis; D-myo-inositol (3,4,5,6)-tetrakisphosphate biosynthesis; phytate degradation I; phytate degradation II
BRENDA pathways: myo-inositol biosynthesis

Protein:
- Rattus norvegicus, Sus scrofa, Meleagris gallopavo, Homo sapiens, Mus musculus, Dictyostelium discoideum [Hughes 1990, Höer 1991, Höer 1990, Hodgson 1990, Craxton 1995, Hidaka 2003, Yu 2003, Caffrey 1999, Deleu 2006, Cho 2008]
- avian; Gallus gallus [Cho 2006]
- male Japanese white rabbits, 4 weeks old; Oryctolagus cuniculus [Hidaka 2003]
- male sprague-dawley rats; Rattus norvegicus [Nogimori 1991, Craxton 1995]
- strains AX3, HD10 and HD11; Dictyostelium discoideum [Van Dijken 1995]
- A0FHA7, A0FHA8, A0FHA9; Hordeum vulgare [Dionisio 2007]
- A0FHB0, A0FHB1, A0FHB2, A0FHB3; Triticum aestivum [Dionisio 2007]
- MINPP1 (Q9UNW1); Homo sapiens [Caffrey 1999]
- MINPP1 (Q9UNW1) ((HSA)MINPP1); Homo sapiens [Chi 1999]
- Minpp1 (Q9Z2L6) ((MMU)Minpp1); Mus musculus [Chi 1999]
- Q0GYS1, Q0GYS2; Lilium longiflorum [Mehta 2006]

Natural substrates and products:
- MIPP mRNA is upregulated during chondrocyte hypertrophy, MIPP may aid bone mineralization and salvage the inositol moiety prior to apoptosis; Rattus norvegicus [Caffrey 1999]
- Minpp is important to chondrocyte differentiation in a manner independent of inositol polyphosphate turnover; Mus musculus [Hidaka 2003]
- enzyme is relatively unimportant to inositol 1,3,4,5-tetrakisphosphate metabolism in vivo; Rattus norvegicus [Nogimori 1991]
- function is unrelated to the metabolism of Ca2+-mobilizing cellular signals; Rattus norvegicus [Craxton 1995]
- inositol 1,3,4,5-tetrakisphosphate 3-phosphatase is unlikely to be an important activity in vivo; Rattus norvegicus [Hughes 1990]
- role in the metabolism of inositol phosphates, but probably no important participant in signal transduction; Sus scrofa [Höer 1991]
- D-myo-inositol 1,3,4,5-tetrakisphosphate + H2O -> D-myo-inositol 1,4,5-trisphosphate + phosphate (enzyme may be regulated by the intracellular concentrations of inositol tris- and tetrakisphosphates); Sus scrofa [Höer 1990]
- inositol 1,3,4,5,6-pentakisphosphate + H2O -> inositol 1,4,5,6-tetrakisphosphate + phosphate (inositol pentakisphosphate and inositol hexakisphosphate are likely to be the preferred substrates in vivo); Rattus norvegicus [Nogimori 1991]
- inositol hexakisphosphate + H2O -> inositol pentakisphosphate + phosphate (inositol pentakisphosphate and inositol hexakisphosphate are likely to be the preferred substrates in vivo); Rattus norvegicus [Nogimori 1991]

Substrates and products:
- catalytic requirement for the C-terminus and His-370 of MIPP; Homo sapiens [Caffrey 1999]
- dephosphorylates inositol signaling molecules InsP5 and InsP6; Mus musculus, Oryctolagus cuniculus, Rattus norvegicus [Hidaka 2003, Caffrey 1999]
- not: inositol 1,3,4-trisphosphate, inositol 1,3-bisphosphate, inositol 3,4-bisphosphate, 4-nitrophenyl phosphate; Rattus norvegicus [Nogimori 1991]
- 2,3-bisphosphoglycerate + H2O -> 2-phosphoglycerate + phosphate; Homo sapiens, Rattus norvegicus, Dictyostelium discoideum [Cho 2008]
- 4-nitrophenyl phosphate + H2O -> 4-nitrophenol + phosphate; Mus musculus [Chi 1999]
- D-myo-inositol 1,2,3,4,5,6-hexakisphosphate + H2O -> D-myo-inositol 1,2,4,5,6-pentakisphosphate + phosphate; Homo sapiens [Deleu 2006]
- D-myo-inositol 1,3,4,5-tetrakisphosphate + H2O -> D-myo-inositol 1,4,5-trisphosphate + phosphate; Rattus norvegicus, Sus scrofa, Dictyostelium discoideum, Mus musculus, Oryctolagus cuniculus, Homo sapiens [Hughes 1990, Höer 1991, Höer 1990, Hodgson 1990, Nogimori 1991, Van Dijken 1995, Craxton 1995, Hidaka 2003, Caffrey 1999, Chi 1999]
- D-myo-inositol 1,3,4,5-tetrakisphosphate + H2O -> D-myo-inositol 1,4,5-trisphosphate + phosphate (recombinant N-terminal truncated cytosolic MIPP generates inositol 1,4,5-trisphosphate in an intact cell); Rattus norvegicus [Yu 2003]
- inositol 1,3,4,5,6-pentakisphosphate + H2O -> inositol 1,4,5,6-tetrakisphosphate + phosphate; Rattus norvegicus, Mus musculus, Oryctolagus cuniculus, Homo sapiens, Dictyostelium discoideum [Nogimori 1991, Hidaka 2003, Cho 2008]
- inositol 1,3,4,5,6-pentakisphosphate + H2O -> inositol 1,4,5,6-tetrakisphosphate + phosphate (recombinant N-terminal truncated cytosolic MIPP); Rattus norvegicus [Yu 2003]
- inositol 1,3,4,6-tetrakisphosphate + H2O -> ? (very poor substrate); Rattus norvegicus [Nogimori 1991]
- inositol 3,4,5,6-tetrakisphosphate + H2O -> ? (about 10% of activity with inositol 1,3,4,5-tetrakisphosphate); Rattus norvegicus [Nogimori 1991]
- inositol hexakisphosphate + H2O -> inositol pentakisphosphate + phosphate; Mus musculus, Oryctolagus cuniculus, Rattus norvegicus, Lilium longiflorum, Triticum aestivum, Hordeum vulgare [Hidaka 2003, Caffrey 1999, Mehta 2006, Dionisio 2007]
- inositol hexakisphosphate + H2O -> inositol pentakisphosphate + phosphate (product: at least 4 isomers: D- and/or L-inositol 1,2,4,5,6-pentakisphosphate, D-inositol 1,3,4,5,6-pentakisphosphate, D-inositol 1,2,3,4,6-pentakisphosphate and D- and/or L-inositol 1,2,3,4,5-pentakisphosphate); Rattus norvegicus [Nogimori 1991]
- inositol hexakisphosphate + H2O -> inositol pentakisphosphate + phosphate (recombinant N-terminal truncated cytosolic MIPP); Rattus norvegicus [Yu 2003]
- myo-inositol hexakisphosphate + H2O -> myo-inositol pentakisphosphate + phosphate; Gallus gallus [Cho 2006]
- scyllo-inositol hexakisphosphate + H2O -> scyllo-inositol pentakisphosphate + phosphate; Gallus gallus [Cho 2006]

Metals and ions:
- Mg2+-independent; Sus scrofa, Mus musculus, Oryctolagus cuniculus, Homo sapiens [Höer 1991, Hidaka 2003, Caffrey 1999]
- activity is hardly dependent on MgCl2; Dictyostelium discoideum [Van Dijken 1995]
- not activated by Ca2+ up to 1 mM or Mg2+ up to 30 mM; Sus scrofa [Höer 1990]
- Ca2+; Lilium longiflorum [Mehta 2006]
- KCl (activation); Sus scrofa [Höer 1990]
- Mg2+ (2.5fold activation at 5-10 mM, no activation at 1 mM and physiologically relevant concentrations); Rattus norvegicus [Nogimori 1991]
- Mg2+ (Mg2+-dependent); Rattus norvegicus [Hughes 1990]

Activators (+):
- Ammonium phosphate buffer (1 to 10 mM activates, higher concentrations are inhibitory); Sus scrofa [Höer 1991]
- hemoglobin (from turkey, activates by removing the inhibitors inositol 1,3,4,5,6-pentakisphosphate and inositol hexakisphosphate); Rattus norvegicus [Nogimori 1991]

Inhibitors (-):
- extracts of liver, heart, kidney, testis and brain contain different amounts of endogenous inhibitors of enzyme activity; Rattus norvegicus [Craxton 1995]
- not inhibited by Mg2+, Ca2+, Li+, non-hydrolysable adenine, guanine nucleotides or deoxynucleotides; Sus scrofa [Höer 1990]
- Ammonium phosphate buffer (1 to 10 mM activates, higher concentrations are inhibitory); Sus scrofa [Höer 1991]
- Ammonium phosphate buffer (not below 0.2 mM); Rattus norvegicus [Hughes 1990]
- ATP (weak); Sus scrofa [Höer 1990]
- CTP (more effective inhibitor than GTP); Sus scrofa [Höer 1990]
- Cu2+; Hordeum vulgare, Triticum aestivum [Dionisio 2007]
- Endogenous heat-stable inhibitor; Rattus norvegicus [Hughes 1990]
- Endogenous heat-stable inhibitor (from soluble and particulate regions of liver cells); Rattus norvegicus [Hodgson 1990]
- GTP (marked inhibition); Sus scrofa [Höer 1990]
- Inositol 1,3,4,5,6-pentakisphosphate; Sus scrofa, Rattus norvegicus [Höer 1990, Craxton 1995]
- Inositol 1,3,4,5,6-pentakisphosphate (0.001 mM, 50% inhibition; competitive; strong, kinetics); Rattus norvegicus [Hughes 1990]
- Inositol 1,3,4,5,6-pentakisphosphate (competitive; strong, kinetics; turkey hemoglobin reverses); Rattus norvegicus [Nogimori 1991]
- Inositol 1,3,4,5,6-pentakisphosphate (strong, kinetics); Sus scrofa [Höer 1991]
- inositol 1,3,4-trisphosphate; Rattus norvegicus [Nogimori 1991]
- inositol 1,3,4-trisphosphate (0.05 mM, about 50% inhibition); Rattus norvegicus [Hughes 1990]
- inositol 1,3,4-trisphosphate (mixed-type inhibition); Sus scrofa [Höer 1990]
- Inositol 1,4,5-trisphosphate (0.05 mM, about 50% inhibition); Rattus norvegicus [Hughes 1990]
- Inositol 1,4,5-trisphosphate (product inhibition kinetics); Sus scrofa, Rattus norvegicus [Höer 1990, Nogimori 1991]
- inositol 3,4,5,6-tetrakisphosphate; Rattus norvegicus [Nogimori 1991]
- inositol 3,4,5,6-tetrakisphosphate (0.01 mM, 40% inhibition); Rattus norvegicus [Hughes 1990]
- inositol 3,4,5,6-tetrakisphosphate (commercially available with 12% inositol 2,4,5,6-tetrakisphosphate, from turkey erythrocytes, marked inhibition, linear mixed-type inhibition); Sus scrofa [Höer 1990]
- Inositol hexakisphosphate; Rattus norvegicus [Craxton 1995]
- Inositol hexakisphosphate (competitive, turkey hemoglobin reverses; more effective than inositol pentakisphosphate; strong, kinetics); Rattus norvegicus [Nogimori 1991]
- Inositol hexakisphosphate (mixed inhibitor, 0.001 mM, 85% inhibition; more effective than inositol pentakisphosphate; strong, kinetics); Rattus norvegicus [Hughes 1990]
- Inositol hexakisphosphate (more effective than inositol pentakisphosphate; strong, kinetics); Sus scrofa [Höer 1991]
- UTP (more effective inhibitor than GTP); Sus scrofa [Höer 1990]
- Zn2+; Hordeum vulgare, Triticum aestivum [Dionisio 2007]

Ki:
- 0.0000005 mM for Inositol hexakisphosphate (pH 7.4, 37°C); Rattus norvegicus [Nogimori 1991]
- 0.000003 mM for Inositol hexakisphosphate (pH 7.4, 37°C); Sus scrofa [Höer 1991]
- 0.000025 mM for Inositol 1,3,4,5,6-pentakisphosphate (pH 7.4, 37°C); Rattus norvegicus [Nogimori 1991]
- 0.00006 mM for Inositol 1,3,4,5,6-pentakisphosphate (pH 7.4, 37°C); Sus scrofa [Höer 1991]
- 0.0005 mM for inositol 3,4,5,6-tetrakisphosphate (pH 7.4, 37°C); Sus scrofa [Höer 1990]
- 0.00175 mM for inositol 1,3,4-trisphosphate (pH 7.4, 37°C); Sus scrofa [Höer 1990]
- 0.002 mM for Inositol 1,4,5-trisphosphate (pH 7.4, 37°C); Sus scrofa [Höer 1990]

KM:
- kinetic data of the cytosolic enzyme; Rattus norvegicus [Hughes 1990]
- 0.0000003 mM for Inositol hexakisphosphate (pH 7.4, 37°C); Rattus norvegicus [Nogimori 1991]
- 0.00004 mM for Inositol 1,3,4,5,6-pentakisphosphate (pH 7.4, 37°C); Rattus norvegicus [Nogimori 1991]
- 0.00013 mM for D-myo-Inositol 1,3,4,5-tetrakisphosphate (pH 7.4, 37°C); Rattus norvegicus [Nogimori 1991]
- 0.0004 mM for D-myo-Inositol 1,3,4,5-tetrakisphosphate; Sus scrofa [Höer 1990]
- 0.0016 mM for D-myo-Inositol 1,3,4,5-tetrakisphosphate; Homo sapiens [Caffrey 1999]
- 0.007-0.008 mM for D-myo-Inositol 1,3,4,5-tetrakisphosphate (pH 7.2, 37°C, cytosolic enzyme); Rattus norvegicus [Hughes 1990]
- 0.06 mM for myo-inositol hexakisphosphate (mutant Q78A); Gallus gallus [Cho 2006]
- 0.092 mM for myo-inositol hexakisphosphate (mutant T27G); Gallus gallus [Cho 2006]
- 0.14 mM for myo-inositol hexakisphosphate; Gallus gallus [Cho 2006]
- 0.246 mM for Inositol hexakisphosphate; Triticum aestivum [Dionisio 2007]
- 0.334 mM for Inositol hexakisphosphate; Hordeum vulgare [Dionisio 2007]
- 0.61 mM for 2,3-bisphosphoglycerate (recombinant enzyme, at 37°C); Homo sapiens [Cho 2008]
- 1.74 mM for scyllo-inositol hexakisphosphate; Gallus gallus [Cho 2006]

Specific activity:
- L1Alp2 is shown to possess phytase activity; Lilium longiflorum [Mehta 2006]
- Q78A mutant shows differences in its specificity profile compared to wild-type enzyme: relative to inositol hexakisphosphate, the activity towards other phosphates are as follows: p-nitrophenyl phosphate: 7%, ATP: 12%, D-ribose 1-phosphate: 3%; Gallus gallus [Cho 2006]
- activity of MINPP towards other phosphates, relative to inositol hexakisphosphate, is as follows: p-nitrophenyl phosphate: 17%, ATP: 11%, D-ribose 1-phosphate: 0.31%; Gallus gallus [Cho 2006]
- expression of HvPhyIIb in Escherichia coli reveals that the MINPPs possesses a significant phytase activity with narrow substrate specificity for phytate; Hordeum vulgare [Dionisio 2007]
- expression of TaPhyIIa2 in Escherichia coli reveals that the MINPPs possesses a significant phytase activity with narrow substrate specificity for phytate; Triticum aestivum [Dionisio 2007]
- 0.009 µmol/min/mg (using 2,3-bisphosphoglycerate as substrate, at 37°C); Homo sapiens [Cho 2008]
- 0.7 µmol/min/mg (specific activity of recombinant avian MINPP); Gallus gallus [Cho 2006]
- 4.29 µmol/min/mg (pH 7.4, liver enzyme); Rattus norvegicus [Craxton 1995]
- 4.66 µmol/min/mg (pH 7.4, 37°C, membrane-bound enzyme); Rattus norvegicus [Nogimori 1991]

Localisation:
- cytosol; Rattus norvegicus [Hughes 1990, Hodgson 1990]
- cytosol (recombinant N-terminal truncated form lacking the ER signal peptide is cytosolic); Rattus norvegicus [Yu 2003]
- endoplasmic reticulum; Homo sapiens, Mus musculus [Chi 1999]
- endoplasmic reticulum (ER-based protein, N-terminal ER-targeting domain); Rattus norvegicus, Homo sapiens [Caffrey 1999]
- endoplasmic reticulum (all cDNAs contain an N-terminal signal peptide encoding sequence, and a KDEL-like sequence, KTEL, is present at the C-terminal, indicating that the enzyme is targeted to and retained within the endoplasmic reticulum); Hordeum vulgare, Triticum aestivum [Dionisio 2007]
- endoplasmic reticulum (largely endoplasmic reticulum-confined MIPP); Rattus norvegicus [Yu 2003]
- endoplasmic reticulum (liver enzyme, inside, approximately evenly distributed between the rough and smooth subfractions); Rattus norvegicus [Craxton 1995]
- endoplasmic reticulum (recombinant Minpp expressed in murine ATDC-5 cells, only expressed inside the ER); Homo sapiens [Hidaka 2003]
- particle-bound; Rattus norvegicus [Hughes 1990]
- particle-bound (liver enzyme); Rattus norvegicus [Craxton 1995]
- particle-bound (predominantly in particulate fraction); Rattus norvegicus [Nogimori 1991]
- plasma membrane; Homo sapiens, Rattus norvegicus [Cho 2008]
- plasma membrane (erythrocytes); Meleagris gallopavo, Rattus norvegicus [Craxton 1995]
- soluble; Rattus norvegicus, Sus scrofa [Hughes 1990, Höer 1991, Höer 1990, Hodgson 1990, Nogimori 1991]
- soluble (liver enzyme); Rattus norvegicus [Craxton 1995]

Source tissue:
- cDNAs show significantly different temporal and tissue-specific expression patterns during seed development and germination. With the exception of TaPhyIIb, the cDNAs are present during late seed development and germination; Hordeum vulgare, Triticum aestivum [Dionisio 2007]
- not expressed in peripheral blood leukocytes; Homo sapiens [Caffrey 1999]
- tissue distribution of (MMU)Minpp1 mRNA; Mus musculus [Chi 1999]
- ATDC-5 cell (chondrocyte progenitor cell line, developmentally specific changes in MINPP expression); Mus musculus [Hidaka 2003]
- brain; Sus scrofa [Höer 1991, Höer 1990]
- brain (lowest specific activity); Rattus norvegicus [Craxton 1995]
- brain (mRNA expression); Mus musculus [Chi 1999]
- cell culture; Homo sapiens [Deleu 2006]
- chondrocyte (MIPP expression pattern in developing chondrocytes); Rattus norvegicus [Caffrey 1999]
- chondrocyte (fetal growth plate cartilage, mRNA expression); Homo sapiens [Chi 1999]
- chondrocyte (nonsynchronous primary cultures of growth plate chondrocytes from rib cartilage, developmentally specific changes in MINPP expression); Oryctolagus cuniculus [Hidaka 2003]
- erythrocyte; Homo sapiens, Rattus norvegicus [Cho 2008]
- erythrocyte (plasma membrane); Meleagris gallopavo, Rattus norvegicus [Craxton 1995]
- heart; Rattus norvegicus [Craxton 1995]
- heart (mRNA expression); Mus musculus [Chi 1999]
- HeLa cell (mRNA expression); Homo sapiens [Chi 1999]
- intestine (mRNA expression); Mus musculus [Chi 1999]
- kidney; Rattus norvegicus [Caffrey 1999]
- kidney (2.5 kb mRNA expression); Homo sapiens [Caffrey 1999]
- kidney (highest mRNA expression); Mus musculus [Chi 1999]
- kidney (highest specific activity); Rattus norvegicus [Craxton 1995]
- leaf (mRNA expression); Lilium longiflorum [Mehta 2006]
- liver; Rattus norvegicus [Hodgson 1990, Nogimori 1991, Craxton 1995, Caffrey 1999]
- liver (2.5 kb mRNA expression); Homo sapiens [Caffrey 1999]
- liver (mRNA expression); Mus musculus [Chi 1999]
- lung (mRNA expression); Mus musculus [Chi 1999]
- parotid gland; Rattus norvegicus [Hughes 1990]
- petal (mRNA expression); Lilium longiflorum [Mehta 2006]
- placenta (2.5 kb mRNA expression); Homo sapiens [Caffrey 1999]
- pollen (mRNA expression); Lilium longiflorum [Mehta 2006]
- skin (mRNA expression); Mus musculus [Chi 1999]
- spleen (mRNA expression); Mus musculus [Chi 1999]
- stem (mRNA expression); Lilium longiflorum [Mehta 2006]
- testis; Rattus norvegicus [Craxton 1995]
- testis (mRNA expression); Mus musculus [Chi 1999]
- thymus (mRNA expression); Mus musculus [Chi 1999]

Post-translational modification:
- glycoprotein; Homo sapiens, Rattus norvegicus [Cho 2008]

Variants:
- L1ALP contains the histidine phosphatase conserved sequence, -RHGXRXP-, and therefore belongs to the histidine phosphatase family of enzymes unlike alkaline phytases from bacteria; Lilium longiflorum [Mehta 2006]
- mutant with active site histidine altered to alanine has abolished enzyme activity; Mus musculus [Chi 1999]
- two isoforms of alkaline phytase cDNAs, L1Alp1 and L1Alp2, which are 1467 and 1533 bp long and encode proteins of 487 and 511 amino acids, respectively, are identified. Phylogenetic analysis reveals that LlALP is most closely related to multiple inositol polyphosphate phosphatase (MINPP) from humans (25%) and rats (23%); Lilium longiflorum [Mehta 2006]
- H370A (mutant with less than 5% of activity of wild-type enzyme); Homo sapiens [Caffrey 1999]
- H89A (catalytically compromised mutant of MIPP1 that shows only 1% of the 2,3-diphosphoglycerate phosphatase activity of the wild type enzyme); Homo sapiens [Cho 2008]
- Q78A (Km: 0.06 (myo-inositol hexakisphosphate). Q78A mutant shows differences in its specificity profile compared to wild-type enzyme: relative to inositol hexakisphosphate, the activity towards other organic phosphates are as follows: p-nitrophenyl phosphate: 7%, ATP: 12%, ribose 1-phosphate: 3%); Gallus gallus [Cho 2006]
- T27G (Km: 0.092 (myo-inositol hexakisphosphate)); Gallus gallus [Cho 2006]

Subunits:
- x * 51000, recombinant MIPP expressed in Escherichia coli M15, SDS-PAGE and Western blot analysis; Homo sapiens [Caffrey 1999]
- x * 53400, recombinant MIPP expressed in Escherichia coli M15, amino acid sequence analysis; Homo sapiens [Caffrey 1999]
- x * 54500, inclusive the putative signal sequence, amino acid sequence analysis; Mus musculus [Chi 1999]
- x * 55100, inclusive the putative signal sequence, amino acid sequence analysis; Homo sapiens [Chi 1999]
- monomer (1 * 47000, liver enzyme, doublet, SDS-PAGE); Rattus norvegicus [Craxton 1995]
- monomer (1 * 66000, particulate enzyme, SDS-PAGE); Rattus norvegicus [Nogimori 1991]

Molecular weight:
- 36000 Da (gel filtration); Sus scrofa, Rattus norvegicus [Höer 1990, Craxton 1995]
- 36000 Da (liver enzyme); Rattus norvegicus [Craxton 1995]
- 47000 Da (1 * 47000, liver enzyme, doublet, SDS-PAGE); Rattus norvegicus [Craxton 1995]
- 51000 Da (x * 51000, recombinant MIPP expressed in Escherichia coli M15, SDS-PAGE and Western blot analysis); Homo sapiens [Caffrey 1999]
- 53400 Da (x * 53400, recombinant MIPP expressed in Escherichia coli M15, amino acid sequence analysis); Homo sapiens [Caffrey 1999]
- 53800 Da (SDS-PAGE); Lilium longiflorum [Mehta 2006]
- 54500 Da (x * 54500, inclusive the putative signal sequence, amino acid sequence analysis); Mus musculus [Chi 1999]
- 55000 Da (deglycosylated recombinant protein, SDS-PAGE); Homo sapiens, Rattus norvegicus [Cho 2008]
- 55100 Da (x * 55100, inclusive the putative signal sequence, amino acid sequence analysis); Homo sapiens [Chi 1999]
- 64000 Da (SDS-PAGE); Gallus gallus [Cho 2006]
- 66000 Da (particulate enzyme, gel filtration); Rattus norvegicus [Nogimori 1991]
- 70000 Da (glycosylated recombinant protein, SDS-PAGE); Homo sapiens, Rattus norvegicus [Cho 2008]

pH optimum:
- 4.5; Triticum aestivum, Hordeum vulgare [Dionisio 2007]
- 5 (assay at); Gallus gallus [Cho 2006]
- 5-9 (plateau within the range, inositol 1,3,4,5,6-pentakisphosphate or inositol hexakisphosphate as substrate, in absence of Mg2+); Rattus norvegicus [Nogimori 1991]
- 6.1 (inositol 1,3,4,5-tetrakisphosphate as substrate, in absence of Mg2+); Rattus norvegicus [Nogimori 1991]
- 7.2 (assay at); Rattus norvegicus [Hughes 1990, Hodgson 1990]
- 7.4 (assay at); Sus scrofa, Mus musculus, Oryctolagus cuniculus [Höer 1991, Höer 1990, Hidaka 2003, Chi 1999]
- 7.4 (inositol hexakisphosphate as substrate, plus 1 mM Mg2+); Rattus norvegicus [Nogimori 1991]
- 8 (assay at); Lilium longiflorum [Mehta 2006]

Temperature optimum:
- assay at room temperature; Dictyostelium discoideum [Van Dijken 1995]
- 37 °C (assay at); Rattus norvegicus, Sus scrofa, Mus musculus, Oryctolagus cuniculus, Lilium longiflorum [Hughes 1990, Höer 1991, Höer 1990, Hodgson 1990, Nogimori 1991, Hidaka 2003, Chi 1999, Mehta 2006]
- 40 °C (assay at); Gallus gallus [Cho 2006]
- 65 °C; Triticum aestivum, Hordeum vulgare [Dionisio 2007]

pH stability:
- 7-7.4 (MIPP1 activity decreases 50% when pH rises from 7.0 to 7.4); Homo sapiens, Rattus norvegicus [Cho 2008]

Thermal stability:
- 4-37 °C (MIPP1 is active at 4°C, albeit considerably less active than at 37°C); Homo sapiens, Rattus norvegicus [Cho 2008]

Storage:
- -20°C, 20% v/v glycerol, 1 mg/ml bovine serum albumin, up to 12 months, stable; Rattus norvegicus [Craxton 1995]
- -80°C, at least 3 months; Rattus norvegicus [Nogimori 1991]
- -80°C, several months, stable; Sus scrofa [Höer 1990]
- 0°C, 10 mM Tris-HCl, pH 7.4, 100 mM KCl, 1 mM dithiothreitol, up to 1 month, stable; Mus musculus [Chi 1999]
- 4°C, within weeks, loss of activity; Sus scrofa [Höer 1990]

Cloning:
- cDNA encoding residues 19-445 of avian MINPP or residues 31-483 of human MINPP lacking the N-terminal ER targeting sequences and the C-terminal ER retention signals are amplified by PCR and cloned into pGEM Tvector and transformed into Escherichia coli; Gallus gallus [Cho 2006]
- cloned in Escherichia coli; Lilium longiflorum [Mehta 2006]
- expressed in Escherichia coli; Lilium longiflorum, Triticum aestivum [Mehta 2006, Dionisio 2007]
- expressed in Pichia pastoris; Homo sapiens [Cho 2008]
- full-length Minpp cDNA is cloned and stably overexpressed in murine ATDC-5 cells at 2fold higher levels than in wild-type ATDC-5 cells, cellular effects of overexpression; Homo sapiens [Hidaka 2003]
- His-tag fusion, expression in Pichia pastoris; Homo sapiens [Deleu 2006]
- located on chromosome 10q23, genomic organization; Homo sapiens [Chi 1999]
- MINPP gene encoding multiple inositol polyphosphate phosphatase; Mus musculus [Hidaka 2003]
- MIPP cDNA from Jurkat T-cells is cloned and expressed in Escherichia coli M15 without the ER-targeting domain, full-length sequence; Homo sapiens [Caffrey 1999]
- MIPP cDNA from liver and kidney is cloned and expressed in Escherichia coli M15, full-length sequence; Rattus norvegicus [Caffrey 1999]
- N-terminal truncated cytosolic MIPP is expressed in the beta-cell line HIT M2.2.2, expression increases the basal Ca2+-concentration to a more normal level; Rattus norvegicus [Yu 2003]
- sequenced and expressed in Escherichia coli JM109, located on chromosome 19, genomic organization; Mus musculus [Chi 1999]

Purification:
- 22400fold from liver; Rattus norvegicus [Craxton 1995]
- Ni-Sepharose column chromatography; Homo sapiens, Rattus norvegicus [Cho 2008]
- partial; Rattus norvegicus, Sus scrofa [Hughes 1990, Höer 1991, Höer 1990, Hodgson 1990]
- particulate enzyme: 38374fold, soluble enzyme: partial; Rattus norvegicus [Nogimori 1991]
- purification is carried out on a Ni-sepharose column; Gallus gallus [Cho 2006]
- recombinant (MMU)Minpp1 fusion protein expressed in Escherichia coli JM109; Mus musculus [Chi 1999]
- recombinant MIPP expressed in Escherichia coli M15; Homo sapiens [Caffrey 1999]

Renaturation:
- Ni-affinity chromatography; Homo sapiens [Deleu 2006]

Application:
- biotechnology (recombinant avian MINPP (0.7 micromol/mg protein/min) is the most active phytase found to date in any animal cell); Gallus gallus [Cho 2006]

Names used:
- distinct group within the histidine phosphatase family; Homo sapiens, Mus musculus [Chi 1999]
- may be identical with EC 3.1.3.65; Sus scrofa [Höer 1990]
- structural and functional relationship between MIPP and histidine acid phosphatase; Rattus norvegicus, Homo sapiens [Caffrey 1999]
- (HSA)MINPP1; Homo sapiens [Chi 1999]
- (MMU)Minpp1; Mus musculus [Chi 1999]
- alkaline phytase isoform 1; Lilium longiflorum [Mehta 2006]
- alkaline phytase isoform 2; Lilium longiflorum [Mehta 2006]
- HvPhyIIa1; Hordeum vulgare [Dionisio 2007]
- HvPhyIIa2; Hordeum vulgare [Dionisio 2007]
- HvPhyIIb; Hordeum vulgare [Dionisio 2007]
- L1Alp1; Lilium longiflorum [Mehta 2006]
- L1Alp2; Lilium longiflorum [Mehta 2006]
- Minpp; Gallus gallus, Hordeum vulgare, Triticum aestivum [Cho 2006, Dionisio 2007]
- MIPP; Homo sapiens, Rattus norvegicus, Dictyostelium discoideum [Deleu 2006, Cho 2008]
- multiple inositol polyphosphate phosphatase; Gallus gallus, Hordeum vulgare, Triticum aestivum, Homo sapiens, Rattus norvegicus, Dictyostelium discoideum [Cho 2006, Dionisio 2007, Cho 2008]
- TaPhyIIa1; Triticum aestivum [Dionisio 2007]
- TaPhyIIa2; Triticum aestivum [Dionisio 2007]
- TaPhyIIb; Triticum aestivum [Dionisio 2007]
- TaPhyIIc; Triticum aestivum [Dionisio 2007]

References:
[Hughes 1990] Hughes, P.J.; Shears, S.B. Inositol 1,3,4,5,6-pentakisphosphate and inositol hexakisphosphate inhibit inositol-1,3,4,5-tetrakisphosphate 3-phosphatase in rat parotid glands (1990), J. Biol. Chem., 265, 9869-9875.
[Höer 1991] Höer, A.; Oberdisse, E. Inositol 1,3,4,5,6-pentakisphosphate and inositol hexakisphosphate are inhibitors of the soluble inositol 1,3,4,5-tetrakisphosphate 3-phosphatase and the inositol 1,4,5-trisphosphate/1,3,4,5-tetrakisphosphate 5-phosphatase from pig brain (1991), Biochem. J., 278, 219-224.
[Höer 1990] Höer, A.; Höer, D.; Oberdisse, E. Properties of a soluble inositol 1,3,4,5-tetrakisphosphate 3-phosphatase from porcine brain (1990), Biochem. J., 270, 715-719.
[Hodgson 1990] Hodgson, M.E.; Shears, S.B. Rat liver contains a potent endogenous inhibitor of inositol 1,3,4,5-tetrakisphosphate 3-phosphatase (1990), Biochem. J., 267, 831-834.
[Nogimori 1991] Nogimori, K.; Hughes, P.J.; Glennon, M.C.; Hodgson, M.E.; Putney, J.W.; Shears, S.B. Purification of an inositol (1,3,4,5)-tetrakisphosphate 3-phosphatase activity from rat liver and the evaluation of its substrate specificity (1991), J. Biol. Chem., 266, 16499-16506.
[Van Dijken 1995] Van Dijken, P.; Lammers, A.A.; Van Haastert, P.J.M. In Dictyostelium discoideum inositol 1,3,4,5-tetrakisphosphate is dephosphorylated by a 3-phosphatase and a 1-phosphatase (1995), Biochem. J., 308, 127-130.
[Craxton 1995] Craxton, A.; Ali, N.; Shears, S.B. Comparison of the activities of a multiple inositol polyphosphate phosphatase obtained from several sources: a search for heterogeneity in this enzyme (1995), Biochem. J., 305, 491-498.
[Hidaka 2003] Hidaka, K.; Kanematsu, T.; Caffrey, J.J.; Takeuchi, H.; Shears, S.B.; Hirata, M. The importance to chondrocyte differentiation of changes in expression of the multiple inositol polyphosphate phosphatase (2003), Exp. Cell Res., 290, 254-264.
[Yu 2003] Yu, J.; Leibiger, B.; Yang, S.N.; Caffery, J.J.; Shears, S.B.; Leibiger, I.B.; Barker, C.J.; Berggren, P.O. Cytosolic multiple inositol polyphosphate phosphatase in the regulation of cytoplasmic free Ca2+ concentration (2003), J. Biol. Chem., 278, 46210-46218.
[Caffrey 1999] Caffrey, J.J.; Hidaka, K.; Matsuda, M.; Hirata, M.; Shears, S.B. The human and rat forms of multiple inositol polyphosphate phosphatase: functional homology with a histidine acid phosphatase up-regulated during endochondral ossification (1999), FEBS Lett., 442, 99-104.
[Chi 1999] Chi, H.; Tiller, G.E.; Dasouki, M.J.; Romano, P.R.; Wang, J.; O'Keefe, R.J.; Puzas, J.E.; Rosier, R.N.; Reynolds, P.R. Multiple inositol polyphosphate phosphatase: evolution as a distinct group within the histidine phosphatase family and chromosomal localization of the human and mouse genes to chromosomes 10q23 and 19 (1999), Genomics, 56, 324-336.
[Deleu 2006] Deleu, S.; Choi, K.; Pesesse, X.; Cho, J.; Sulis, M.L.; Parsons, R.; Shears, S.B. Physiological levels of PTEN control the size of the cellular Ins(1,3,4,5,6)P5 pool (2006), Cell. Signal., 18, 488-498.
[Cho 2006] Cho, J.; Choi, K.; Darden, T.; Reynolds, P.R.; Petitte, J.N.; Shears, S.B. Avian multiple inositol polyphosphate phosphatase is an active phytase that can be engineered to help ameliorate the planets "phosphate crisis" (2006), J. Biotechnol., 126, 248-259.
[Mehta 2006] Mehta, B.D.; Jog, S.P.; Johnson, S.C.; Murthy, P.P. Lily pollen alkaline phytase is a histidine phosphatase similar to mammalian multiple inositol polyphosphate phosphatase (MINPP) (2006), Phytochemistry, 67, 1874-1886.
[Dionisio 2007] Dionisio, G.; Holm, P.B.; Brinch-Pedersen, H. Wheat (Triticum aestivum L.) and barley (Hordeum vulgare L.) multiple inositol polyphosphate phosphatases (MINPPs) are phytases expressed during grain filling and germination (2007), Plant Biotechnol. J., 5, 325-338.
[Cho 2008] Cho, J.; King, J.S.; Qian, X.; Harwood, A.J.; Shears, S.B. Dephosphorylation of 2,3-bisphosphoglycerate by MIPP expands the regulatory capacity of the Rapoport-Luebering glycolytic shunt (2008), Proc. Natl. Acad. Sci. USA, 105, 5998-6003.